A KEGG ortholog group

[Reactions catalysed]
  5,10-Methenyltetrahydromethanopterin + Hydrogen <=> 5,10-Methylenetetrahydromethanopterin + H+ (R04455)

[Pathways]
  Methane metabolism (map00680)
  Metabolic pathways (map01100)
  Microbial metabolism in diverse environments (map01120)
  Carbon metabolism (map01200)

[Modules]
  Methanogenesis, CO2 => methane (M00567)

[Functional classification]
  Enzymes > 1. Oxidoreductases > 1.12  Acting on hydrogen as donor > 1.12.98  With other, known, physiological acceptors > 1.12.98.2  this ortholog

Name of this ortholog: 5,10-methenyltetrahydromethanopterin hydrogenase
KEGG ortholog K13942
Symbol: hmd
EC: 1.12.98.2

[Cross-references]
  COG: COG4074
  GO: 0047068

[References]
  Klein AR et al. H2-forming N5,N10-methylenetetrahydromethanopterin dehydrogenase: mechanism of H2 formation analyzed using hydrogen isotopes. FEBS Lett 368:203-6 (1995) PMID:7628605
  Klein AR and Thauer RK. Overexpression of the coenzyme-F420-dependent N5,N10-methylenetetrahydromethanopterin dehydrogenase gene from the hyperthermophilic Methanopyrus kandleri. Eur J Biochem 245:386-91 (1997) PMID:9151968
